Kinetic measurements of one enzymatic reaction
Homo sapiens: nicotinamide-nucleotide adenylyltransferase (EC 2.7.7.1), NMNAT3 (Q96T66). Source: Initial-rate kinetics of human NMN-adenylyltransferases: substrate and metal ion specificity, inhibition by products and multisubstrate analogues, and isozyme contributions to NAD+ biosynthesis (PMID 17402747).
  forward direction; tissue MCF-7 cell; rate law Michaelis-Menten; recombinant; pH 7.5, 30 °C; kcat 0.72 ± 0.04 s^-1, concentration(unknown compound) 2e-06 to 0.02 mg/ml, Km(ITP) 0.00035 ± 5.3e-05 M

Reaction: ITP + Nicotinamide nucleotide <-> Diphosphate + Nicotinamide hypoxanthine dinucleotide (SABIO-RK)